Source: MetaCyc pathway diagram

Processes:
1. H2O + asp + gln + ATP => diphosphate + H+ + asn + AMP + glu
   catalysed by: asparagine synthetase (needs or is activated by Mg2+) (inhibited by N-ethylmaleimide, D-aspartate, AMP, GTP, carbamoyl phosphate, GDP, p-chloromercuribenzoate, CTP, diphosphate, chloride, asn, ITP, ADP, UTP, iodoacetamide); asparagine synthetase; AsnB (needs or is activated by Mg2+) (inhibited by (2S, 3S)-3-methylaspartate, L-glutamate γ-methyl ester, adenylyl-imidodiphosphate, 3-sulfinoalanine)

Pathway name: L-asparagine biosynthesis I

Identifier: ASPARAGINE-BIOSYNTHESIS
